MIR486-2 (Homo sapiens): relations recorded in Comparative Toxicogenomics Database

MIR486-2 is affected by chenodeoxycholic acid [PMID 27174168]; chromium(6+) [PMID 35101437].